Reaction pattern (SMIRKS) and its reactant and product patterns
[H][#6:1](-[#6:2]([H])([H])([H]))-[c:4]1[c:5]([H])[c:6]([H])[c:7]([H])[c:8]([H])[c:9]([H])1
[#6:2]([H])([H])=[#6:1]-[c:4]1[c:9]([H])[c:8]([H])[c:7]([H])[c:6]([H])[c:5]([H])1

Rule Ethylbenzenoid > Styrene derivative: [H][#6:1](-[#6:2]([H])([H])([H]))-[c:4]1[c:5]([H])[c:6]([H])[c:7]([H])[c:8]([H])[c:9]([H])1>>[#6:2]([H])([H])=[#6:1]-[c:4]1[c:9]([H])[c:8]([H])[c:7]([H])[c:6]([H])[c:5]([H])1